One subsystem of Salb-GEM, a genome-scale metabolic model of Streptomyces albus J1074: 65 reactions and 21 genes.
The model file names no subsystems; reactions are grouped by the subsystem or pathway that their identifiers have in BiGG, VMH, KEGG or MetaCyc, so a group may be only a fragment of its pathway.

1. 1-tetradecanoyl-sn-glycerol 3-phosphate O-acyltransferase (n-C12:0), EC 2.3.1.51
   1-dodecanoyl-sn-glycerol 3-phosphate + Dodecanoyl-[acyl-carrier protein] -> acyl carrier protein + 1,2-didodecanoyl-sn-glycerol 3-phosphate  (cytoplasm)
   Genes: XNR_0090 or XNR_4758 or XNR_5063 or XNR_5281 or XNR_5575
   Note: Included by getModelFromHomology

2. 2-Methyl-butanoyl-CoA-ACP transacylase, EC 2.3.1.180
   2-Methylbutanoyl-CoA + acyl carrier protein <-> Ante-isovaleryl-ACP (ante-iso-C5:0ACP) + CoA  (cytoplasm)
   Genes: XNR_0396 or XNR_4511
   Note: Included by getModelFromHomology

3. Isobutiryl-CoA-ACP transacylase, EC 2.3.1.180
   acyl carrier protein + Isobutyryl-CoA <-> CoA + Isobutyryl-ACP (iso-C4:0ACP)  (cytoplasm)
   Genes: XNR_0396 or XNR_4511
   Note: Included by getModelFromHomology

4. Isovaleryl-CoA-ACP transacylase, EC 2.3.1.180
   acyl carrier protein + Isovaleryl-CoA <-> CoA + Isovaleryl-ACP (iso-C5:0ACP)  (cytoplasm)
   Genes: XNR_0396 or XNR_4511
   Note: Included by getModelFromHomology

5. CDP-diacylglycerol synthetase (n-C12:0), EC 2.7.7.41
   CTP + H+ + 1,2-didodecanoyl-sn-glycerol 3-phosphate -> CDP-1,2-didodecanoylglycerol + Diphosphate  (cytoplasm)
   Genes: XNR_1196
   Note: Included by getModelFromHomology

6. Phosphatidylglycerol synthase (n-C12:0), EC 2.7.8.5
   CDP-1,2-didodecanoylglycerol + Glycerol 3-phosphate -> CMP + H+ + Phosphatidylglycerophosphate (didodecanoyl, n-C12:0)  (cytoplasm)
   Genes: XNR_1110 or XNR_5326
   Note: Included by getModelFromHomology

7. Phosphatidylserine syntase (n-C12:0), EC 2.7.8.8
   CDP-1,2-didodecanoylglycerol + L-Serine -> CMP + H+ + phosphatidylserine (didodecanoyl, n-C12:0)  (cytoplasm)
   Genes: XNR_0462 or XNR_3542
   Note: Included by getModelFromHomology

8. Phosphatidylserine decarboxylase (n-C12:0), EC 4.1.1.65
   H+ + phosphatidylserine (didodecanoyl, n-C12:0) -> CO2 + phosphatidylethanolamine (didodecanoyl, n-C12:0)  (cytoplasm)
   Genes: XNR_0461
   Note: Included by getModelFromHomology

9. 1-tetradec-7-enoyl-sn-glycerol 3-phosphate O-acyltransferase (n-C14:1), EC 2.3.1.51
   1-tetradec-7-enoyl-sn-glycerol 3-phosphate + cis-tetradec-7-enoyl-[acyl-carrier protein] (n-C14:1) -> acyl carrier protein + 1,2-ditetradec-7-enoyl-sn-glycerol 3-phosphate  (cytoplasm)
   Genes: XNR_0090 or XNR_4758 or XNR_5063 or XNR_5281 or XNR_5575
   Note: Included by getModelFromHomology

10. CDP-diacylglycerol synthetase (n-C14:1), EC 2.7.7.41
   CTP + H+ + 1,2-ditetradec-7-enoyl-sn-glycerol 3-phosphate -> CDP-1,2-ditetradec-7-enoylglycerol + Diphosphate  (cytoplasm)
   Genes: XNR_1196
   Note: Included by getModelFromHomology

11. Phosphatidylglycerol synthase (n-C14:1), EC 2.7.8.5
   CDP-1,2-ditetradec-7-enoylglycerol + Glycerol 3-phosphate -> CMP + H+ + Phosphatidylglycerophosphate (ditetradec-7-enoyl, n-C14:1)  (cytoplasm)
   Genes: XNR_1110 or XNR_5326
   Note: Included by getModelFromHomology

12. Phosphatidylserine syntase (n-C14:1), EC 2.7.8.8
   CDP-1,2-ditetradec-7-enoylglycerol + L-Serine -> CMP + H+ + phosphatidylserine (ditetradec-7-enoyl, n-C14:1)  (cytoplasm)
   Genes: XNR_0462 or XNR_3542
   Note: Included by getModelFromHomology

13. Phosphatidylserine decarboxylase (n-C14:1), EC 4.1.1.65
   H+ + phosphatidylserine (ditetradec-7-enoyl, n-C14:1) -> CO2 + phosphatidylethanolamine (ditetradec-7-enoyl, n-C14:1)  (cytoplasm)
   Genes: XNR_0461
   Note: Included by getModelFromHomology

14. 1-octadecanoyl-sn-glycerol 3-phosphate O-acyltransferase (n-C18:0), EC 2.3.1.51
   1-octadecanoyl-sn-glycerol 3-phosphate + Octadecanoyl-ACP (n-C18:0ACP) -> acyl carrier protein + 1,2-dioctadecanoyl-sn-glycerol 3-phosphate  (cytoplasm)
   Genes: XNR_0090 or XNR_4758 or XNR_5063 or XNR_5281 or XNR_5575
   Note: Included by getModelFromHomology

15. CDP-diacylglycerol synthetase (n-C18:0), EC 2.7.7.41
   CTP + H+ + 1,2-dioctadecanoyl-sn-glycerol 3-phosphate -> CDP-1,2-dioctadecanoylglycerol + Diphosphate  (cytoplasm)
   Genes: XNR_1196
   Note: Included by getModelFromHomology

16. Phosphatidylglycerol synthase (n-C18:0), EC 2.7.8.5
   CDP-1,2-dioctadecanoylglycerol + Glycerol 3-phosphate -> CMP + H+ + Phosphatidylglycerophosphate (dioctadecanoyl, n-C18:0)  (cytoplasm)
   Genes: XNR_1110 or XNR_5326
   Note: Included by getModelFromHomology

17. Phosphatidylserine syntase (n-C18:0), EC 2.7.8.8
   CDP-1,2-dioctadecanoylglycerol + L-Serine -> CMP + H+ + phosphatidylserine (dioctadecanoyl, n-C18:0)  (cytoplasm)
   Genes: XNR_0462 or XNR_3542
   Note: Included by getModelFromHomology

18. Phosphatidylserine decarboxylase (n-C18:0), EC 4.1.1.65
   H+ + phosphatidylserine (dioctadecanoyl, n-C18:0) -> CO2 + phosphatidylethanolamine (dioctadecanoyl, n-C18:0)  (cytoplasm)
   Genes: XNR_0461
   Note: Included by getModelFromHomology

19. 1-octadec-7-enoyl-sn-glycerol 3-phosphate O-acyltransferase (n-C18:1), EC 2.3.1.51
   1-octadec-11-enoyl-sn-glycerol 3-phosphate + cis-octadec-11-enoyl-[acyl-carrier protein] (n-C18:1) -> acyl carrier protein + 1,2-dioctadec-11-enoyl-sn-glycerol 3-phosphate  (cytoplasm)
   Genes: XNR_0090 or XNR_4758 or XNR_5063 or XNR_5281 or XNR_5575
   Note: Included by getModelFromHomology

20. CDP-diacylglycerol synthetase (n-C18:1), EC 2.7.7.41
   CTP + H+ + 1,2-dioctadec-11-enoyl-sn-glycerol 3-phosphate -> CDP-1,2-dioctadec-11-enoylglycerol + Diphosphate  (cytoplasm)
   Genes: XNR_1196
   Note: Included by getModelFromHomology

21. Phosphatidylglycerol synthase (n-C18:1), EC 2.7.8.5
   CDP-1,2-dioctadec-11-enoylglycerol + Glycerol 3-phosphate -> CMP + H+ + Phosphatidylglycerophosphate (dioctadec-11-enoyl, n-C18:1)  (cytoplasm)
   Genes: XNR_1110 or XNR_5326
   Note: Included by getModelFromHomology

22. Phosphatidylserine syntase (n-C18:1), EC 2.7.8.8
   CDP-1,2-dioctadec-11-enoylglycerol + L-Serine -> CMP + H+ + phosphatidylserine (dioctadec-11-enoyl, n-C18:1)  (cytoplasm)
   Genes: XNR_0462 or XNR_3542
   Note: Included by getModelFromHomology

23. Phosphatidylserine decarboxylase (n-C18:1), EC 4.1.1.65
   H+ + phosphatidylserine (dioctadec-11-enoyl, n-C18:1) -> CO2 + phosphatidylethanolamine (dioctadec-11-enoyl, n-C18:1)  (cytoplasm)
   Genes: XNR_0461
   Note: Included by getModelFromHomology

24. acylphosphatase (C12:0), EC 3.6.1.7
   Dodecanoly-phosphate (n-C12:0) + H2O -> Dodecanoate (n-C12:0) + 2 H+ + Phosphate  (cytoplasm)
   Genes: XNR_1231
   Note: Included by getModelFromHomology

25. acylphosphatase (C14:1), EC 3.6.1.7
   H2O + Tetradecanoyl-phosphate (n-C14:1) -> 2 H+ + Phosphate + tetradecenoate (n-C14:1)  (cytoplasm)
   Genes: XNR_1231
   Note: Included by getModelFromHomology

26. acylphosphatase (C18:0), EC 3.6.1.7
   H2O + Octadecanoyl-phosphate (n-C18:0) -> 2 H+ + octadecanoate (n-C18:0) + Phosphate  (cytoplasm)
   Genes: XNR_1231
   Note: Included by getModelFromHomology

27. acylphosphatase (C18:1), EC 3.6.1.7
   H2O + Octadecanoyl-phosphate (n-C18:1) -> 2 H+ + octadecenoate (n-C18:1) + Phosphate  (cytoplasm)
   Genes: XNR_1231
   Note: Included by getModelFromHomology

28. cardiolipin synthase (n-C12:0)
   2 Phosphatidylglycerol (didodecanoyl, n-C12:0) <-> cardiolipin (tetradodecanoyl, n-C12:0) + Glycerol  (cytoplasm)
   Genes: XNR_4675
   Note: Included by getModelFromHomology

29. cardiolipin synthase (n-C14:0)
   2 Phosphatidylglycerol (ditetradecanoyl, n-C14:0) <-> cardiolipin (tetratetradecanoyl, n-C14:0) + Glycerol  (cytoplasm)
   Genes: XNR_4675
   Note: Included by getModelFromHomology

30. cardiolipin synthase (n-C16:0)
   2 Phosphatidylglycerol (dihexadecanoyl, n-C16:0) <-> cardiolipin (tetrahexadecanoyl, n-C16:0) + Glycerol  (cytoplasm)
   Genes: XNR_4675
   Note: Included by getModelFromHomology

31. cardiolipin synthase (n-C16:1)
   2 Phosphatidylglycerol (dihexadec-9-enoyl, n-C16:1) <-> cardiolipin (tetrahexadec-9-enoyl, n-C16:1) + Glycerol  (cytoplasm)
   Genes: XNR_4675
   Note: Included by getModelFromHomology

32. cardiolipin synthase (n-C18:0)
   2 Phosphatidylglycerol (dioctadecanoyl, n-C18:0) <-> cardiolipin (tetraoctadecanoyl, n-C18:0) + Glycerol  (cytoplasm)
   Genes: XNR_4675
   Note: Included by getModelFromHomology

33. cardiolipin synthase (n-C18:1)
   2 Phosphatidylglycerol (dioctadec-11-enoyl, n-C18:1) <-> cardiolipin (tetraoctadec-11-enoyl, n-C18:1) + Glycerol  (cytoplasm)
   Genes: XNR_4675
   Note: Included by getModelFromHomology

34. Glycerophosphodiester phosphodiesterase (Glycerophosphocholine), EC 3.1.4.46
   sn-Glycero-3-phosphocholine + H2O -> Choline + Glycerol 3-phosphate + H+  (cytoplasm)
   Genes: XNR_0094 or XNR_1182 or XNR_2908 or XNR_4903 or XNR_5282 or XNR_5425
   Note: Included by getModelFromHomology

35. Phosphatidylglycerol synthase (n-C14:0), EC 2.7.8.5
   CDP-1,2-ditetradecanoylglycerol + Glycerol 3-phosphate -> CMP + H+ + Phosphatidylglycerophosphate (ditetradecanoyl, n-C14:0)  (cytoplasm)
   Genes: XNR_1110 or XNR_5326
   Note: Included by getModelFromHomology

36. Phosphatidylglycerol synthase (n-C16:0), EC 2.7.8.5
   CDP-1,2-dihexadecanoylglycerol + Glycerol 3-phosphate -> CMP + H+ + Phosphatidylglycerophosphate (dihexadecanoyl, n-C16:0)  (cytoplasm)
   Genes: XNR_1110 or XNR_5326
   Note: Included by getModelFromHomology

37. Phosphatidylglycerol synthase (n-C16:1), EC 2.7.8.5
   CDP-1,2-dihexadec-9-enoylglycerol + Glycerol 3-phosphate -> CMP + H+ + Phosphatidylglycerophosphate (dihexadec-9-enoyl, n-C16:1)  (cytoplasm)
   Genes: XNR_1110 or XNR_5326
   Note: Included by getModelFromHomology

38. acyl-phosphate:glycerol-3-phosphate acyltransferase (C14:0)
   Glycerol 3-phosphate + Tetradecanoyl-phosphate (n-C14:0) -> 1-tetradecanoyl-sn-glycerol 3-phosphate + H+ + Phosphate  (cytoplasm)
   Note: Included from gap-filling with RAVEN

39. 1-tetradecanoyl-sn-glycerol 3-phosphate O-acyltransferase (n-C14:0), EC 2.3.1.51
   1-tetradecanoyl-sn-glycerol 3-phosphate + Tetradecanoyl-[acp] -> acyl carrier protein + 1,2-ditetradecanoyl-sn-glycerol 3-phosphate  (cytoplasm)
   Genes: XNR_0090 or XNR_4758 or XNR_5063 or XNR_5281 or XNR_5575
   Note: Included by getModelFromHomology

40. CDP-diacylglycerol synthetase (n-C14:0), EC 2.7.7.41
   CTP + H+ + 1,2-ditetradecanoyl-sn-glycerol 3-phosphate -> CDP-1,2-ditetradecanoylglycerol + Diphosphate  (cytoplasm)
   Genes: XNR_1196
   Note: Included by getModelFromHomology

41. Phosphatidylserine syntase (n-C14:0), EC 2.7.8.8
   CDP-1,2-ditetradecanoylglycerol + L-Serine -> CMP + H+ + phosphatidylserine (ditetradecanoyl, n-C14:0)  (cytoplasm)
   Genes: XNR_0462 or XNR_3542
   Note: Included by getModelFromHomology

42. Phosphatidylserine decarboxylase (n-C14:0), EC 4.1.1.65
   H+ + phosphatidylserine (ditetradecanoyl, n-C14:0) -> CO2 + phosphatidylethanolamine (ditetradecanoyl, n-C14:0)  (cytoplasm)
   Genes: XNR_0461
   Note: Included by getModelFromHomology

43. Phosphatidate phosphatase (n-C14:0), EC 3.1.3.4
   H2O + 1,2-ditetradecanoyl-sn-glycerol 3-phosphate -> Phosphate + 1,2-Diacyl-sn-glycerol (ditetradecanoyl, n-C14:0)  (cytoplasm)
   Note: Included from gap-filling with RAVEN

44. acyl-phosphate:glycerol-3-phosphate acyltransferase (C16:0)
   Glycerol 3-phosphate + Hexadecanoyl-phosphate (n-C16:0) -> 1-hexadecanoyl-sn-glycerol 3-phosphate + H+ + Phosphate  (cytoplasm)
   Note: Included from gap-filling with RAVEN

45. 1-hexadecanoyl-sn-glycerol 3-phosphate O-acyltransferase (n-C16:0), EC 2.3.1.51
   1-hexadecanoyl-sn-glycerol 3-phosphate + Hexadecanoyl-[acp] -> acyl carrier protein + 1,2-dihexadecanoyl-sn-glycerol 3-phosphate  (cytoplasm)
   Genes: XNR_0090 or XNR_4758 or XNR_5063 or XNR_5281 or XNR_5575
   Note: Included by getModelFromHomology

46. CDP-diacylglycerol synthetase (n-C16:0), EC 2.7.7.41
   CTP + H+ + 1,2-dihexadecanoyl-sn-glycerol 3-phosphate -> CDP-1,2-dihexadecanoylglycerol + Diphosphate  (cytoplasm)
   Genes: XNR_1196
   Note: Included by getModelFromHomology

47. Phosphatidylserine syntase (n-C16:0), EC 2.7.8.8
   CDP-1,2-dihexadecanoylglycerol + L-Serine -> CMP + H+ + phosphatidylserine (dihexadecanoyl, n-C16:0)  (cytoplasm)
   Genes: XNR_0462 or XNR_3542
   Note: Included by getModelFromHomology

48. Phosphatidylserine decarboxylase (n-C16:0), EC 4.1.1.65
   H+ + phosphatidylserine (dihexadecanoyl, n-C16:0) -> CO2 + phosphatidylethanolamine (dihexadecanoyl, n-C16:0)  (cytoplasm)
   Genes: XNR_0461
   Note: Included by getModelFromHomology

49. Phosphatidate phosphatase (n-C16:0), EC 3.1.3.4
   H2O + 1,2-dihexadecanoyl-sn-glycerol 3-phosphate -> Phosphate + 1,2-Diacyl-sn-glycerol (dihexadecanoyl, n-C16:0)  (cytoplasm)
   Note: Included from gap-filling with RAVEN

50. acyl-phosphate:glycerol-3-phosphate acyltransferase (C16:1)
   Glycerol 3-phosphate + Hexadecanoyl-phosphate (n-C16:1) -> 1-hexadec-9-enoyl-sn-glycerol 3-phosphate + H+ + Phosphate  (cytoplasm)
   Note: Included from gap-filling with RAVEN

51. 1-hexadec-7-enoyl-sn-glycerol 3-phosphate O-acyltransferase (n-C16:1), EC 2.3.1.51
   1-hexadec-9-enoyl-sn-glycerol 3-phosphate + cis-hexadec-9-enoyl-[acyl-carrier protein] (n-C16:1) -> acyl carrier protein + 1,2-dihexadec-9-enoyl-sn-glycerol 3-phosphate  (cytoplasm)
   Genes: XNR_0090 or XNR_4758 or XNR_5063 or XNR_5281 or XNR_5575
   Note: Included by getModelFromHomology

52. CDP-diacylglycerol synthetase (n-C16:1), EC 2.7.7.41
   CTP + H+ + 1,2-dihexadec-9-enoyl-sn-glycerol 3-phosphate -> CDP-1,2-dihexadec-9-enoylglycerol + Diphosphate  (cytoplasm)
   Genes: XNR_1196
   Note: Included by getModelFromHomology

53. Phosphatidylserine syntase (n-C16:1), EC 2.7.8.8
   CDP-1,2-dihexadec-9-enoylglycerol + L-Serine -> CMP + H+ + phosphatidylserine (dihexadec-9-enoyl, n-C16:1)  (cytoplasm)
   Genes: XNR_0462 or XNR_3542
   Note: Included by getModelFromHomology

54. Phosphatidylserine decarboxylase (n-C16:1), EC 4.1.1.65
   H+ + phosphatidylserine (dihexadec-9-enoyl, n-C16:1) -> CO2 + phosphatidylethanolamine (dihexadec-9enoyl, n-C16:1)  (cytoplasm)
   Genes: XNR_0461
   Note: Included by getModelFromHomology

55. Phosphatidate phosphatase (n-C16:1), EC 3.1.3.4
   H2O + 1,2-dihexadec-9-enoyl-sn-glycerol 3-phosphate -> Phosphate + 1,2-Diacyl-sn-glycerol (dihexadec-9-enoyl, n-C16:1)  (cytoplasm)
   Note: Included from gap-filling with RAVEN

56. Glycerophosphodiester phosphodiesterase (Glycerophosphoethanolamine), EC 3.1.4.46
   sn-Glycero-3-phosphoethanolamine + H2O -> Ethanolamine + Glycerol 3-phosphate + H+  (cytoplasm)
   Genes: XNR_0094 or XNR_1182 or XNR_2908 or XNR_4903 or XNR_5282 or XNR_5425
   Note: Included by getModelFromHomology

57. Glycerophosphodiester phosphodiesterase (Glycerophosphoserine), EC 3.1.4.46
   Glycerophosphoserine + H2O -> Glycerol 3-phosphate + H+ + L-Serine  (cytoplasm)
   Genes: XNR_0094 or XNR_1182 or XNR_2908 or XNR_5425
   Note: Included by getModelFromHomology

58. Glycerophosphodiester phosphodiesterase (Glycerophosphoglycerol), EC 3.1.4.46
   Glycerophosphoglycerol + H2O -> Glycerol 3-phosphate + Glycerol + H+  (cytoplasm)
   Genes: XNR_0094 or XNR_1182 or XNR_2908 or XNR_5425
   Note: Included by getModelFromHomology

59. Glycerophosphodiester phosphodiesterase (Glycerophosphoinositol), EC 3.1.4.44
   sn-Glycero-3-phospho-1-inositol + H2O -> Glycerol 3-phosphate + H+ + myo-Inositol  (cytoplasm)
   Genes: XNR_0094 or XNR_1182 or XNR_2908 or XNR_5425
   Note: Included by getModelFromHomology

60. acyl-(acyl carrier protein):phosphate acyltransferase (C14:0)
   H+ + Tetradecanoyl-[acp] + Phosphate -> acyl carrier protein + Tetradecanoyl-phosphate (n-C14:0)  (cytoplasm)
   Note: Included from gap-filling with RAVEN

61. acylphosphatase (C14:0), EC 3.6.1.7
   H2O + Tetradecanoyl-phosphate (n-C14:0) -> 2 H+ + Phosphate + tetradecanoate (n-C14:0)  (cytoplasm)
   Genes: XNR_1231
   Note: Included by getModelFromHomology

62. acyl-(acyl carrier protein):phosphate acyltransferase (C16:0)
   H+ + Hexadecanoyl-[acp] + Phosphate -> acyl carrier protein + Hexadecanoyl-phosphate (n-C16:0)  (cytoplasm)
   Note: Included from gap-filling with RAVEN

63. acylphosphatase (C16:0), EC 3.6.1.7
   H2O + Hexadecanoyl-phosphate (n-C16:0) -> 2 H+ + Hexadecanoate (n-C16:0) + Phosphate  (cytoplasm)
   Genes: XNR_1231
   Note: Included by getModelFromHomology

64. acyl-(acyl carrier protein):phosphate acyltransferase (C16:1)
   H+ + cis-hexadec-9-enoyl-[acyl-carrier protein] (n-C16:1) + Phosphate -> acyl carrier protein + Hexadecanoyl-phosphate (n-C16:1)  (cytoplasm)
   Note: Included from gap-filling with RAVEN

65. acylphosphatase (C16:1), EC 3.6.1.7
   H2O + Hexadecanoyl-phosphate (n-C16:1) -> 2 H+ + Hexadecenoate (n-C16:1) + Phosphate  (cytoplasm)
   Genes: XNR_1231
   Note: Included by getModelFromHomology

Genes: XNR_0396, XNR_4511, XNR_0090, XNR_4758, XNR_5063, XNR_5281, XNR_5575, XNR_1231, XNR_4675, XNR_1196, XNR_0094, XNR_1182, XNR_2908, XNR_4903, XNR_5282, XNR_5425, XNR_1110, XNR_5326, XNR_0461, XNR_0462, XNR_3542

Subsystem: Glycerophospholipid metabolism